Inositol phosphate and phosphatidylinositol signaling pathways in metazoans
Metabolic Labeling of Inositol Phosphates and Phosphatidylinositols in Yeast and Mammalian Cells. Andrew T. Hale, et al. Methods Mol Biol. ;2091:83-92. PMC7293352, F3

Diagram of the inositol phosphate and phosphatidylinositol signaling pathways in metazoans. To determine if a novel pyrophosphate is derived from IP5 or IP6, one can treat the fraction collected by HPLC with diphosphoinositol phosphate phosphatase (DIPP) as previously described []. Identification of the alternative pathway to generate IP6 is detailed previously [].

Text mining of the figure suggests these Homo sapiens genes: INS, IMPA1, IMPA2, INPP1, PI3, IPMK, PTEN
